MCAT: pathway-derived functional interactions
Reactome functional interaction network. Organism: Homo sapiens.

MCAT acts on [catalysis] NDUFAB1.